MYOC (myocilin, trabecular meshwork inducible glucocorticoid response)
Signalling relations curated in SPIKE. Organism: Homo sapiens.

- Member of: Myo (family)
- Interacts with: MYL2 (IP) [PMID 16189514]; OLFM3 (IP) [PMID 16189514]